An enzyme

Reaction:
Strict requirement for Asp at position P1 and has a preferred cleavage sequence of Val-Glu-His-Asp!

This enzyme is caspase-6.
EC 3.4.22.59
Class: Hydrolases > Acting on peptide bonds (peptidases) > Cysteine endopeptidases
Also called: CASP-6; apoptotic protease Mch-2; Mch2

Comment:
Caspase-6 is an effector/executioner caspase, as are caspase-3 (EC 3.4.22.56) and caspase-7 (EC 3.4.22.60) [2]. These caspases are responsible for the proteolysis of the majority of cellular polypeptides [e.g. poly(ADP-ribose) polymerase (PARP)], which leads to the apoptotic phenotype [2]. Caspase-6 can cleave its prodomain to produce mature caspase-6, which directly activates caspase-8 (EC 3.4.22.61) and leads to the release of cytochrome c from the mitochondria. The release of cytochrome c is an essential component of the intrinsic apoptosis pathway [1]. The enzyme can also cleave and inactivate lamins, the intermediate filament scaffold proteins of the nuclear envelope, leading to nuclear fragmentation in the final phases of apoptosis [2,4,5,6]. Belongs in peptidase family C14.

Orthologs:
caspase 6 (CASP6, K04396): human CASP6

History:
EC 3.4.22.59 created 2007

References:
Cowling V and Downward J. Caspase-6 is the direct activator of caspase-8 in the cytochrome c-induced apoptosis pathway: absolute requirement for removal of caspase-6 prodomain. Cell Death Differ 9:1046-56 (2002) PMID:12232792
Chang HY and Yang X. Proteases for cell suicide: functions and regulation of caspases. Microbiol Mol Biol Rev 64:821-46 (2000) PMID:11104820
Kang BH et al. The structure of procaspase 6 is similar to that of active mature caspase 6. Biochem J 364:629-34 (2002) PMID:12049625
Lee SC et al. Functional proteomics of resveratrol-induced colon cancer cell apoptosis: caspase-6-mediated cleavage of lamin A is a major signaling loop. Proteomics 6:2386-94 (2006) PMID:16518869
MacLachlan TK and El-Deiry WS. Apoptotic threshold is lowered by p53 transactivation of caspase-6. Proc Natl Acad Sci U S A 99:9492-7 (2002) PMID:12089322
Takahashi A et al. Cleavage of lamin A by Mch2 alpha but not CPP32: multiple interleukin 1 beta-converting enzyme-related proteases with distinct substrate recognition properties are active in apoptosis. Proc Natl Acad Sci U S A 93:8395-400 (1996) PMID:8710882
